# Mavrilimumab (USAN/INN)
KEGG drug D09930

Properties:
- Formula: C6706H10438N1762O2104S54
- Exact mass: 151044.8863
- Mol weight: 151138.79
- Type: Peptide Monoclonal antibody
- Sequence: (Heavy chain) QVQLVQSGAE VKKPGASVKV SCKVSGYTLT ELSIHWVRQA PGKGLEWMGG FDPEENEIVY AQRFQGRVTM TEDTSTDTAY MELSSLRSED TAVYYCAIVG SFSPLTLGLW GQGTMVTVSS ASTKGPSVFP LAPCSRSTSE STAALGCLVK DYFPEPVTVS WNSGALTSGV HTFPAVLQSS GLYSLSSVVT VPSSSLGTKT YTCNVDHKPS NTKVDKRVES KYGPPCPSCP APEFLGGPSV FLFPPKPKDT LMISRTPEVT CVVVDVSQED PEVQFNWYVD GVEVHNAKTK PREEQFNSTY RVVSVLTVLH QDWLNGKEYK CKVSNKGLPS SIEKTISKAK GQPREPQVYT LPPSQEEMTK NQVSLTCLVK GFYPSDIAVE WESNGQPENN YKTTPPVLDS DGSFFLYSRL TVDKSRWQEG NVFSCSVMHE ALHNHYTQKS LSLSLGK (Light chain) QSVLTQPPSV SGAPGQRVTI SCTGSGSNIG APYDVSWYQQ LPGTAPKLLI YHNNKRPSGV PDRFSGSKSG TSASLAITGL QAEDEADYYC ATVEAGLSGS VFGGGTKLTV LGQPKAAPSV TLFPPSSEEL QANKATLVCL ISDFYPGAVT VAWKADSSPV KAGVETTTPS KQSNNKYAAS SYLSLTPEQW KSHRSYSCQV THEGSTVEKT VAPTECS (Disulfide bridge: H22-H96, H147-H203, H261-H321, H367-H425, H226-H'226, H229-H'229, L22-L90, L139-L198, H134-L216)

Efficacy:
- Antirheumatic, Anti-GMCSF receptor antibody

Targets:
- CSF2RA (GMCSFR, CD116)

Pathways of the targets:
- Cytokine-cytokine receptor interaction (hsa04060)
- JAK-STAT signaling pathway (hsa04630)

Classification:
- Target-based classification of drugs > Cytokines and receptors > Cytokine receptors > CSF and other factor receptors > CSF2RA (GMCSFR, CD116)

Comment:
- Treatment of rheumatoid arthritis

Cross-references:
- CAS: 1085337-57-0
- PubChem: 124490622
